Organism: Mus musculus

Receptors in cell-cell communication lists:
- A0A1W2P731: listed by OmniPath ligrecextra; PMID 11438519
- Q3TYJ1: listed by OmniPath ligrecextra; PMID 32196115
- Slc17a7 (Vesicular glutamate transporter 1): listed by OmniPath ligrecextra; PMID 32196115
- Slc18a2 (Synaptic vesicular amine transporter): listed by OmniPath ligrecextra; PMID 32196115

Ligand: F6VBV0